Caffeine
Drosophila melanogaster, Comparative Toxicogenomics Database, MeSH D002110

Caffeine results in increased expression of mRNA:
- Cyp12d1-d, Cyp4ae1, Cyp4d14, Cyp4e2, Cyp6a2, Cyp6a21, Cyp6a8, Cyp6d4, Cyp6d5, Cyp6g1, Cyp6w1, GstD2, GstD7, GstE1, GstE3 (PMID 17098168)
- Cyp12d1-p (PMID 22699155)
- Jheh1 (PMID 21896655)
